MNXR151776: thiosulfate:ferricytochrome-c oxidoreductase

Reaction: 2 thiosulfate + 2 Ferricytochrome c = tetrathionate + 2 H(+) + 2 Ferrocytochrome c
Mass and charge balanced.
Compounds:
- thiosulfate (MNXM1094289; chebi:33542), HO3S2, charge -1, SMILES [H]SS(=O)(=O)[O-]
- Ferricytochrome c (MNXM731952; keggC:C00125), C42H44FeN8O8S2*4, charge 1, SMILES [*]NC(=O)[C@H](CSC(C)C1=C(C)/C2=C/C3=C(C(C)SC[C@H](NC([*])=O)C(=O)N[*])C(C)=C4/C=C5\N=C(/C=C6C(/CCC(=O)O)=C(C)/C(=C/C1=N2)N/6[Fe+]N43)C(CCC(=O)O)=C5C)NC([*])=O
- tetrathionate (MNXM1781; chebi:15226), O6S4, charge -2, SMILES O=S(=O)([O-])SSS(=O)(=O)[O-]
- H(+) (MNXM1; mnx:PROTON), H, charge 1, SMILES [H+]
- Ferrocytochrome c (MNXM731957; keggC:C00126), C42H44FeN8O8S2*4, charge 0, SMILES [*]NC(=O)[C@H](CSC(C)C1=C(C)/C2=C/C3=C(C(C)SC[C@H](NC([*])=O)C(=O)N[*])C(C)=C4/C=C5\N=C(/C=C6C(/CCC(=O)O)=C(C)/C(=C/C1=N2)N/6[Fe]N43)C(CCC(=O)O)=C5C)NC([*])=O
EC numbers: 1.8.2.2 (thiosulfate dehydrogenase)

The same reaction in each source database:
- KEGG R00029 (thiosulfate:ferricytochrome-c oxidoreductase): 2 Thiosulfate + 2 Ferricytochrome c <=> Tetrathionate + 2 Ferrocytochrome c
